Organism: Escherichia coli K-12 MG1655
EC: 2.7.7.60
General function: Involved in catalytic activity
Specific function: Catalyzes the formation of 4-diphosphocytidyl-2-C- methyl-D-erythritol from CTP and 2-C-methyl-D-erythritol 4- phosphate (MEP)

Pathways
Operon: cytidyl pyrophosphate biosynthesis of isoprenoids (PW000988); Secondary metabolites: isoprenoid biosynthesis (nonmevalonate pathway) (PW000975); Secondary metabolites: methylerythritol phosphate and polyisoprenoid biosynthesis (PW000958)

Reactions
2-C-methyl-D-erythritol 4-phosphate + Cytidine triphosphate + Hydrogen ion => Pyrophosphate + 4-(cytidine 5'-diphospho)-2-C-methyl-D-erythritol + 4-(Cytidine 5'-diphospho)-2-C-methyl-D-erythritol

Metabolites
1-Deoxy-L-glycero-tetrulose 4-phosphate; 2-C-Methyl-D-erythritol-4-phosphate; 4-(Cytidine 5'-diphospho)-2-C-methyl-D-erythritol; Cytidine triphosphate; D-Ribulose 5-phosphate; Formic acid; Hydrogen ion; Pyrophosphate

Gene Ontology
Function: catalytic activity
Process: cellular lipid metabolic process; isoprenoid biosynthetic process; isoprenoid metabolic process; lipid metabolic process; metabolic process; primary metabolic process

References
PMID 9278503, PMID 16738553, PMID 11468415, PMID 12595740, PMID 11427897, PMID 10518523, PMID 12859972

Protein: 2-C-methyl-D-erythritol 4-phosphate cytidylyltransferase (ispD, b2747, UniProt Q46893); also called 4-diphosphocytidyl-2C-methyl-D-erythritol synthase, CDP-ME synthase, MEP cytidylyltransferase, MCT